p-cumate degradation to 2-hydroxypentadienoate (MetaCyc pathway; reactions matched in BKMS-react)

- 2,3-dihydroxy-2,3-dihydro-p-cumate dehydrogenase (EC 1.3.1.58): cis-5,6-dihydroxy-4-isopropylcyclohexa-1,3-dienecarboxylate + NAD+ = 2,3-dihydroxy-p-cumate + NADH + H+
   note: natural substrates
   ids: KEGG R05240; MetaCyc RXN-665; BRENDA BR26060
- p-cumate 2,3-dioxygenase (EC 1.14.12.25): p-cumate + NADH + H+ + O2 = (2R,3S)-2,3-dihydroxy-2,3-dihydro-p-cumate + NAD+
   note: p-cumate 2,3-dioxygenase; natural substrates
   ids: KEGG R05247; MetaCyc RXN-664; BRENDA BR51797
-  (EC 1.13.11);  (EC 1.13.11.M5): 2,3-Dihydroxy-p-cumate + Oxygen <=> 2-Hydroxy-3-carboxy-6-oxo-7-methylocta-2,4-dienoate
   note: natural substrates
   ids: KEGG R05248; MetaCyc RXN-666
-  (EC 4.1.1.M8): 2-hydroxy-3-carboxy-6-oxo-7-methylocta-2,4-dienoate + H+ = 2-hydroxy-7-methyl-6-oxo-2,4-octadienoate + CO2
   note: natural substrates
   ids: MetaCyc RXN-667
-  (EC 3.7.1): 2-hydroxy-7-methyl-6-oxo-2,4-octadienoate + H2O = (2Z)-2-hydroxypenta-2,4-dienoate + H+ + isobutanoate
   note: natural substrates
   ids: MetaCyc RXN-668
Gene names in square brackets are Swiss-Prot proteins with that EC number.